# GTP-binding nuclear protein Ran (gene RAN, UniProt P62826, HMDBP01769, locus 12q24.3); also called Androgen receptor-associated protein 24, GTPase Ran, Ras-like protein TC4, Ras-related nuclear protein

Organism: Homo sapiens
EC: 3.6.5.-
Location: Nucleus; Cytoplasm; Melanosome
General function: Involved in GTPase activity
Specific function: Enhances AR-mediated transactivation. Transactivation decreases as the poly-Gln length within AR increases
Domains: Ras (PF00071)

## Associated metabolites
Guanosine triphosphate

## Gene Ontology
Function: guanyl nucleotide binding; pyrophosphatase activity; purine nucleotide binding; gtp binding; guanyl ribonucleotide binding; hydrolase activity, acting on acid anhydrides; nucleoside-triphosphatase activity; protein binding; binding; nucleotide binding; catalytic activity; hydrolase activity; hydrolase activity, acting on acid anhydrides, in phosphorus-containing anhydrides; gtpase activity
Process: nuclear transport; intracellular transport; nucleocytoplasmic transport; transport; biological regulation; regulation of biological process; regulation of cellular process; signal transduction; establishment of localization; protein transport; intracellular protein transport

## References
PMID 15489334, PMID 15592455, PMID 19608861, PMID 19413330, PMID 18083107, PMID 17081065, PMID 11042152, PMID 18781797, PMID 19534553, PMID 14500717, PMID 18591255, PMID 14684163, PMID 10400640, PMID 2108320, PMID 1855255, PMID 8421051, PMID 1961752, PMID 8692944, PMID 9323133, PMID 9837918, PMID 10209022, PMID 11571268, PMID 11425870, PMID 12808100, PMID 14612415, PMID 15574331, PMID 7885480, PMID 10353245, PMID 10078529